Organism: Yarrowia lipolytica (strain CLIB 122 / E 150) (Yeast) (Candida lipolytica)

Sub-pathway: AMP from IMP
Step 1 of 2: Adenylosuccinate synthetase, gene YALI0E28963g, UniProt Q6C482, EC 6.3.4.4
  IMP + L-aspartate + GTP = N(6)-(1,2-dicarboxyethyl)-AMP + GDP + phosphate + 2 H(+) [RHEA:15753]
  Cofactors: Mg(2+)
  Location: Cytoplasm
  Evidence for the pathway: by sequence model

Pathway: AMP biosynthesis via de novo pathway (purine metabolism) in Yarrowia lipolytica (strain CLIB 122 / E 150) (Yeast) (Candida lipolytica).
